A lipid-related gene of Homo sapiens (LIPID MAPS Proteome Database).

EC Number: 5.4.4.7
Summary: This gene is a member of the lipoxygenase family, which are catabolized by arachidonic acid-derived compounds. The encoded enzyme is a hydroperoxide isomerase that synthesizes a unique type of epoxy alcohol (8R-hydroxy-11R,12R-epoxyeicosa-5Z,9E,14Z-trienoic acid) from 12R-hydroperoxyeicosatetraenoic acid (12R-HPETE). This epoxy alcohol can activate the the nuclear receptor peroxisome proliferator-activated receptor alpha (PPARalpha), which is implicated in epidermal differentiation. Loss of function of the enzyme encoded by this gene results in ichthyosis, implicating the function of this gene in the differentiation of human skin. This gene is part of a cluster of lipoxygenase genes on 17p13.1. Mutations in this gene result in nonbullous congenital ichthyosiform erythroderma (NCIE). Multiple transcript variants encoding different isoforms have been found for this gene.[provided by RefSeq, Sep 2009]
Biophysicochemical Properties: Kinetic parameters: KM=46 uM for (12R)-HPETE {ECO
Catalytic Activity: A hydroperoxy icosatetraenoate = a hydroxy epoxy icosatrienoate.
Catalytic Activity: A hydroperoxy icosatetraenoate = an oxoicosatetraenoate + H(2)O.
Cofactor: Name=Fe cation; Xref=ChEBI
Disease: Ichthyosis, congenital, autosomal recessive 3 (ARCI3) [MIM
Function: Non-heme iron-containing lipoxygenase which is atypical in that it displays a prominent hydroperoxide isomerase activity and a reduced dioxygenase activity compared to other lipoxygenases. The hydroperoxide isomerase activity catalyzes the isomerization of hydroperoxides, derived from arachidonic and linoleic acid by ALOX12B, into hepoxilin-type epoxyalcohols. The dioxygenase activity requires a step of activation of the enzyme by molecular oxygen. In presence of oxygen, oxygenates polyunsaturated fatty acids, including arachidonic acid, to produce fatty acid hydroperoxides. In the skin, acts downstream of ALOX12B on the linoleate moiety of esterified omega-hydroxyacyl- sphingosine (EOS) ceramides to produce an epoxy-ketone derivative, a crucial step in the conjugation of omega-hydroxyceramide to membrane proteins. Therefore plays a crucial role in the synthesis of corneocytes lipid envelope and the establishment of the skin barrier to water loss. In parallel, it may have a signaling function in barrier formation through the production of hepoxilins metabolites. Plays also a role in adipocyte differentiation through hepoxilin A3 and hepoxilin B3 production which in turn activate PPARG. Through the production of hepoxilins in the spinal cord, it may regulate inflammatory tactile allodynia. {ECO
Pathway: Lipid metabolism; hydroperoxy eicosatetraenoic acid biosynthesis.
Pathway: Lipid metabolism; sphingolipid metabolism.
Similarity: Belongs to the lipoxygenase family.
Similarity: Contains 1 PLAT domain. {ECO
Similarity: Contains 1 lipoxygenase domain. {ECO
Subcellular Location: Cytoplasm {ECO
Tissue Specificity: Predominantly expressed in skin.
GO function: hepoxilin A3 synthase activity (IDA); iron ion binding (IEA); lyase activity (IEA); oxidoreductase activity, acting on single donors with incorporation of molecular oxygen, incorporation of two atoms of oxygen (IDA)
GO process: arachidonic acid metabolic process (IDA); ceramide biosynthetic process (ISS); establishment of skin barrier (ISS); fat cell differentiation (ISS); hepoxilin biosynthetic process (IDA); linoleic acid metabolic process (IDA); lipoxygenase pathway (IDA); peroxisome proliferator activated receptor signaling pathway (ISS); sensory perception of pain (ISS); sphingolipid metabolic process (IDA)
GO component: cytoplasm (IEA)
Domains: Lipase/lipooxygenase, PLAT/LH2; Lipoxygenase; Lipoxygenase, C-terminal; Lipoxygenase, conserved site; Lipoxygenase, iron binding site; Lipoxygenase, mammalian; PLAT/LH2 domain

The entry described above is ALOXE3, arachidonate lipoxygenase 3 (Homo sapiens).